# conserved hypothetical protein UspK, Usp-type stress protein essential for survival during pyruvate fermentation (PA3309); also called uspK

Organism: Pseudomonas aeruginosa PAO1
Location: Outer Membrane Vesicle
General function: response to stress

## Gene Ontology
Process: response to stress